Organism: Homo sapiens
Source: OmniPath curated lncRNA targets

Targets, direction not stated (7):
- SGK1 (serum/glucocorticoid regulated kinase 1): ncRDeathDB; PMID 23383264
- MTOR (mechanistic target of rapamycin kinase): ncRDeathDB; PMID 24789445
- E2F1 (E2F transcription factor 1): ncRDeathDB; PMID 24884417
- BIRC3 (baculoviral IAP repeat containing 3): ncRDeathDB; PMID 10647931, 23383264
- NR3C1 (nuclear receptor subfamily 3 group C member 1): LncRNADisease; PMID 20124551, 20951849
- CDKN1A (cyclin dependent kinase inhibitor 1A): ncRDeathDB; PMID 24884417
- PIK3CA (phosphatidylinositol-4,5-bisphosphate 3-kinase catalytic subunit alpha): ncRDeathDB; PMID 24789445

lncRNA: GAS5 (growth arrest specific 5)
